MetaCyc pathway: oxalate biosynthesis

1 reaction in ModelSEED biochemistry, ordered through shared intermediates.

1. rxn00244 | Oxaloacetate acetylhydrolase | H2O + Oxaloacetate => Acetate + H+ + Oxalate | EC 3.7.1.1

Classes: Secondary Metabolite Biosynthesis